Reaction: L-Threoninoylhydroxamic acid + NH4(+) = hydroxylamine + L-threonine amide
Not balanced or not checked.

The same reaction in each source database:
- SABIO-RK: Hydroxylamine + L-Threoninamide = NH3 + L-Threoninoylhydroxamic acid

Names: amidase
EC numbers: 3.5.1.4 (amidase)
Source identifiers: SABIO-RK 10131
MetaNetX MNXR129467
